Pathway figure: Overview of the Sumo pathway
Paper: Sumo and the cellular stress response. Jorrit M. Enserink. Cell Div. 2015;10:4. PMC4476178, F1
